# SERTA domain-containing protein 1
KEGG ortholog K28478
Symbol: SERTAD1, TRIPBR1

Genes in model organisms:
* Homo sapiens (human): SERTAD1
